Candidate Homo sapiens genes, from OCR of the figure and alias matching: YAP1, MYC, GC, AURKB, KDM4D, E2F1, FOXM1

Caption: KDM4D preferentially induced expression of genes regulating late (G2/M) phases of the cell cycle by stimulating E2F1 and FoxM1 expression, while miR-199 or Hippo pathway inhibition preferentially up-regulated genes involved in G1/S phase by stimulating Myc expression.
Paper: Hippo signaling and histone methylation control cardiomyocyte cell cycle re-entry through distinct transcriptional pathways. Zhenhe Zhang, et al. PLoS One. 2023;18(2):e0281610. PMC9925018, F8
Pathway figure: KDM4D and Hippo signaling pathway in the regulation of cell cycle activities
